5-hexyloxy-3',4'-dihydroxy-6,7-dimethoxyflavone 4'-phosphate
Homo sapiens, Comparative Toxicogenomics Database, MeSH C058691

5-hexyloxy-3',4'-dihydroxy-6,7-dimethoxyflavone 4'-phosphate analog results in decreased activity of protein:
- ALOX5 (PMID 2724698)
